# Glycerophospholipid metabolism (pae00564) (part 2 of 2)

Organism: Pseudomonas aeruginosa PAO1

## Metabolites
CL(16:0/18:1(9Z)/18:1(9Z)/18:1(9Z)); CL(16:0/18:1(9Z)/18:1(9Z)/19:0cycv8c); CL(16:0/18:1(9Z)/19:0cycv8c/16:0); CL(16:0/18:1(9Z)/19:0cycv8c/18:1(9Z)); CL(16:0/18:1(9Z)/19:0cycv8c/19:0cycv8c); CL(16:0/19:0cycv8c/14:0/14:0); CL(16:0/19:0cycv8c/14:0/16:0); CL(16:0/19:0cycv8c/14:0/19:0cycv8c); CL(16:0/19:0cycv8c/16:0/14:0); CL(16:0/19:0cycv8c/16:0/17:0cycw7c); CL(16:0/19:0cycv8c/16:1(9Z)/16:1(9Z)); CL(16:0/19:0cycv8c/16:1(9Z)/19:0cycv8c); CL(16:0/19:0cycv8c/17:0cycw7c/16:0); CL(16:0/19:0cycv8c/17:0cycw7c/17:0cycw7c); CL(16:0/19:0cycv8c/17:0cycw7c/19:0cycv8c); CL(16:0/19:0cycv8c/18:1(9Z)/18:1(9Z)); CL(16:0/19:0cycv8c/18:1(9Z)/19:0cycv8c); CL(16:0/19:0cycv8c/19:0cycv8c/14:0); CL(16:0/19:0cycv8c/19:0cycv8c/16:1(9Z)); CL(16:0/19:0cycv8c/19:0cycv8c/17:0cycw7c); CL(16:0/19:0cycv8c/19:0cycv8c/18:1(9Z)); CL(16:1(9Z)/14:0/14:0/16:1(9Z)); CL(16:1(9Z)/14:0/14:0/18:1(9Z)); CL(16:1(9Z)/14:0/14:0/19:0cycv8c); CL(16:1(9Z)/14:0/16:1(9Z)/14:0); CL(16:1(9Z)/14:0/17:0cycw7c/17:0cycw7c); CL(16:1(9Z)/14:0/18:1(9Z)/14:0); CL(16:1(9Z)/14:0/18:1(9Z)/18:1(9Z)); CL(16:1(9Z)/14:0/19:0cycv8c/14:0); CL(16:1(9Z)/14:0/19:0cycv8c/19:0cycv8c); CL(16:1(9Z)/15:0cyclo/14:0/15:0cyclo); CL(16:1(9Z)/15:0cyclo/14:0/16:1(9Z)); CL(16:1(9Z)/15:0cyclo/15:0cyclo/14:0); CL(16:1(9Z)/15:0cyclo/15:0cyclo/18:1(9Z)); CL(16:1(9Z)/15:0cyclo/15:0cyclo/19:0cycv8c); CL(16:1(9Z)/15:0cyclo/16:0/16:1(9Z)); CL(16:1(9Z)/15:0cyclo/16:1(9Z)/14:0); CL(16:1(9Z)/15:0cyclo/16:1(9Z)/15:0cyclo); CL(16:1(9Z)/15:0cyclo/16:1(9Z)/16:0); CL(16:1(9Z)/15:0cyclo/16:1(9Z)/16:1(9Z)); CL(16:1(9Z)/15:0cyclo/16:1(9Z)/17:0cycw7c); CL(16:1(9Z)/15:0cyclo/16:1(9Z)/18:1(9Z)); CL(16:1(9Z)/15:0cyclo/16:1(9Z)/19:0cycv8c); CL(16:1(9Z)/15:0cyclo/17:0cycw7c/15:0cyclo); CL(16:1(9Z)/15:0cyclo/17:0cycw7c/16:1(9Z)); CL(16:1(9Z)/15:0cyclo/17:0cycw7c/17:0cycw7c); CL(16:1(9Z)/15:0cyclo/18:1(9Z)/15:0cyclo); CL(16:1(9Z)/15:0cyclo/18:1(9Z)/16:1(9Z)); CL(16:1(9Z)/15:0cyclo/18:1(9Z)/18:1(9Z)); CL(16:1(9Z)/15:0cyclo/19:0cycv8c/15:0cyclo); CL(16:1(9Z)/15:0cyclo/19:0cycv8c/16:1(9Z)); CL(16:1(9Z)/15:0cyclo/19:0cycv8c/19:0cycv8c); CL(16:1(9Z)/16:0/14:0/14:0); CL(16:1(9Z)/16:0/14:0/16:0); CL(16:1(9Z)/16:0/14:0/16:1(9Z)); CL(16:1(9Z)/16:0/16:0/14:0); CL(16:1(9Z)/16:0/16:0/17:0cycw7c); CL(16:1(9Z)/16:0/16:0/18:1(9Z)); CL(16:1(9Z)/16:0/16:0/19:0cycv8c); CL(16:1(9Z)/16:0/16:1(9Z)/14:0); CL(16:1(9Z)/16:0/16:1(9Z)/16:0); CL(16:1(9Z)/16:0/16:1(9Z)/16:1(9Z)); CL(16:1(9Z)/16:0/16:1(9Z)/17:0cycw7c); CL(16:1(9Z)/16:0/16:1(9Z)/18:1(9Z)); CL(16:1(9Z)/16:0/16:1(9Z)/19:0cycv8c); CL(16:1(9Z)/16:0/17:0cycw7c/16:0); CL(16:1(9Z)/16:0/17:0cycw7c/16:1(9Z)); CL(16:1(9Z)/16:0/17:0cycw7c/17:0cycw7c); CL(16:1(9Z)/16:0/18:1(9Z)/16:0); CL(16:1(9Z)/16:0/18:1(9Z)/16:1(9Z)); CL(16:1(9Z)/16:0/18:1(9Z)/18:1(9Z)); CL(16:1(9Z)/16:0/19:0cycv8c/16:0); CL(16:1(9Z)/16:0/19:0cycv8c/16:1(9Z)); CL(16:1(9Z)/16:0/19:0cycv8c/19:0cycv8c); CL(16:1(9Z)/16:1(9Z)/14:0/14:0); CL(16:1(9Z)/16:1(9Z)/14:0/15:0cyclo); CL(16:1(9Z)/16:1(9Z)/14:0/16:0); CL(16:1(9Z)/16:1(9Z)/14:0/16:1(9Z)); CL(16:1(9Z)/16:1(9Z)/14:0/17:0cycw7c); CL(16:1(9Z)/16:1(9Z)/14:0/18:1(9Z)); CL(16:1(9Z)/16:1(9Z)/14:0/19:0cycv8c); CL(16:1(9Z)/16:1(9Z)/16:1(9Z)/14:0); CL(16:1(9Z)/16:1(9Z)/16:1(9Z)/17:0cycw7c); CL(16:1(9Z)/16:1(9Z)/16:1(9Z)/18:1(9Z)); CL(16:1(9Z)/16:1(9Z)/16:1(9Z)/19:0cycv8c); CL(16:1(9Z)/16:1(9Z)/17:0cycw7c/14:0); CL(16:1(9Z)/16:1(9Z)/17:0cycw7c/15:0cyclo); CL(16:1(9Z)/16:1(9Z)/17:0cycw7c/16:0); CL(16:1(9Z)/16:1(9Z)/17:0cycw7c/16:1(9Z)); CL(16:1(9Z)/16:1(9Z)/17:0cycw7c/17:0cycw7c); CL(16:1(9Z)/16:1(9Z)/17:0cycw7c/18:1(9Z)); CL(16:1(9Z)/16:1(9Z)/17:0cycw7c/19:0cycv8c); CL(16:1(9Z)/16:1(9Z)/18:1(9Z)/14:0); CL(16:1(9Z)/16:1(9Z)/18:1(9Z)/15:0cyclo); CL(16:1(9Z)/16:1(9Z)/18:1(9Z)/16:0); CL(16:1(9Z)/16:1(9Z)/18:1(9Z)/16:1(9Z)); CL(16:1(9Z)/16:1(9Z)/18:1(9Z)/17:0cycw7c); CL(16:1(9Z)/16:1(9Z)/18:1(9Z)/18:1(9Z)); CL(16:1(9Z)/16:1(9Z)/18:1(9Z)/19:0cycv8c); CL(16:1(9Z)/16:1(9Z)/19:0cycv8c/14:0); CL(16:1(9Z)/16:1(9Z)/19:0cycv8c/15:0cyclo); CL(16:1(9Z)/16:1(9Z)/19:0cycv8c/16:0); CL(16:1(9Z)/16:1(9Z)/19:0cycv8c/16:1(9Z)); CL(16:1(9Z)/16:1(9Z)/19:0cycv8c/17:0cycw7c); CL(16:1(9Z)/16:1(9Z)/19:0cycv8c/18:1(9Z)); CL(16:1(9Z)/16:1(9Z)/19:0cycv8c/19:0cycv8c); CL(16:1(9Z)/17:0cycw7c/14:0/16:1(9Z)); CL(16:1(9Z)/17:0cycw7c/14:0/17:0cycw7c); CL(16:1(9Z)/17:0cycw7c/16:1(9Z)/14:0); CL(16:1(9Z)/17:0cycw7c/16:1(9Z)/17:0cycw7c); CL(16:1(9Z)/17:0cycw7c/17:0cycw7c/14:0); CL(16:1(9Z)/17:0cycw7c/17:0cycw7c/16:1(9Z)); CL(16:1(9Z)/17:0cycw7c/17:0cycw7c/17:0cycw7c); CL(16:1(9Z)/17:0cycw7c/17:0cycw7c/18:1(9Z)); CL(16:1(9Z)/17:0cycw7c/17:0cycw7c/19:0cycv8c); CL(16:1(9Z)/17:0cycw7c/18:1(9Z)/17:0cycw7c); CL(16:1(9Z)/17:0cycw7c/18:1(9Z)/18:1(9Z)); CL(16:1(9Z)/17:0cycw7c/19:0cycv8c/17:0cycw7c); CL(16:1(9Z)/17:0cycw7c/19:0cycv8c/19:0cycv8c); CL(16:1(9Z)/18:1(9Z)/14:0/14:0); CL(16:1(9Z)/18:1(9Z)/14:0/16:1(9Z)); CL(16:1(9Z)/18:1(9Z)/14:0/18:1(9Z)); CL(16:1(9Z)/18:1(9Z)/16:1(9Z)/14:0); CL(16:1(9Z)/18:1(9Z)/16:1(9Z)/17:0cycw7c); CL(16:1(9Z)/18:1(9Z)/16:1(9Z)/18:1(9Z)); CL(16:1(9Z)/18:1(9Z)/16:1(9Z)/19:0cycv8c); CL(16:1(9Z)/18:1(9Z)/17:0cycw7c/16:1(9Z)); CL(16:1(9Z)/18:1(9Z)/17:0cycw7c/17:0cycw7c); CL(16:1(9Z)/18:1(9Z)/17:0cycw7c/18:1(9Z)); CL(16:1(9Z)/18:1(9Z)/18:1(9Z)/14:0); CL(16:1(9Z)/18:1(9Z)/18:1(9Z)/16:1(9Z)); CL(16:1(9Z)/18:1(9Z)/18:1(9Z)/17:0cycw7c); CL(16:1(9Z)/18:1(9Z)/18:1(9Z)/18:1(9Z)); CL(16:1(9Z)/18:1(9Z)/18:1(9Z)/19:0cycv8c); CL(16:1(9Z)/18:1(9Z)/19:0cycv8c/16:1(9Z)); CL(16:1(9Z)/18:1(9Z)/19:0cycv8c/18:1(9Z)); CL(16:1(9Z)/18:1(9Z)/19:0cycv8c/19:0cycv8c); CL(16:1(9Z)/19:0cycv8c/14:0/14:0); CL(16:1(9Z)/19:0cycv8c/14:0/16:1(9Z)); CL(16:1(9Z)/19:0cycv8c/14:0/19:0cycv8c); CL(16:1(9Z)/19:0cycv8c/16:1(9Z)/14:0); CL(16:1(9Z)/19:0cycv8c/16:1(9Z)/17:0cycw7c); CL(16:1(9Z)/19:0cycv8c/16:1(9Z)/19:0cycv8c); CL(16:1(9Z)/19:0cycv8c/17:0cycw7c/16:1(9Z)); CL(16:1(9Z)/19:0cycv8c/17:0cycw7c/17:0cycw7c); CL(16:1(9Z)/19:0cycv8c/17:0cycw7c/19:0cycv8c); CL(16:1(9Z)/19:0cycv8c/18:1(9Z)/18:1(9Z)); CL(16:1(9Z)/19:0cycv8c/18:1(9Z)/19:0cycv8c); CL(16:1(9Z)/19:0cycv8c/19:0cycv8c/14:0); CL(16:1(9Z)/19:0cycv8c/19:0cycv8c/16:1(9Z)); CL(16:1(9Z)/19:0cycv8c/19:0cycv8c/17:0cycw7c); CL(16:1(9Z)/19:0cycv8c/19:0cycv8c/18:1(9Z)); CL(17:0cycw7c/15:0cyclo/14:0/14:0); CL(17:0cycw7c/15:0cyclo/14:0/17:0cycw7c); CL(17:0cycw7c/15:0cyclo/16:0/17:0cycw7c); CL(17:0cycw7c/15:0cyclo/16:1(9Z)/17:0cycw7c); CL(17:0cycw7c/15:0cyclo/17:0cycw7c/14:0); CL(17:0cycw7c/15:0cyclo/17:0cycw7c/15:0cyclo); CL(17:0cycw7c/15:0cyclo/17:0cycw7c/16:0); CL(17:0cycw7c/15:0cyclo/17:0cycw7c/16:1(9Z)); CL(17:0cycw7c/15:0cyclo/17:0cycw7c/17:0cycw7c); CL(17:0cycw7c/15:0cyclo/17:0cycw7c/18:1(9Z)); CL(17:0cycw7c/15:0cyclo/17:0cycw7c/19:0cycv8c); CL(17:0cycw7c/15:0cyclo/18:1(9Z)/17:0cycw7c); CL(17:0cycw7c/15:0cyclo/19:0cycv8c/17:0cycw7c); CL(17:0cycw7c/16:0/14:0/16:0); CL(17:0cycw7c/16:0/14:0/17:0cycw7c); CL(17:0cycw7c/16:0/16:0/14:0); CL(17:0cycw7c/16:0/16:0/17:0cycw7c); CL(17:0cycw7c/16:0/16:1(9Z)/17:0cycw7c); CL(17:0cycw7c/16:0/17:0cycw7c/14:0); CL(17:0cycw7c/16:0/17:0cycw7c/16:0); CL(17:0cycw7c/16:0/17:0cycw7c/16:1(9Z)); CL(17:0cycw7c/16:0/17:0cycw7c/17:0cycw7c); CL(17:0cycw7c/16:0/17:0cycw7c/18:1(9Z)); CL(17:0cycw7c/16:0/17:0cycw7c/19:0cycv8c); CL(17:0cycw7c/16:0/18:1(9Z)/17:0cycw7c); CL(17:0cycw7c/16:0/19:0cycv8c/17:0cycw7c); CL(17:0cycw7c/16:1(9Z)/14:0/16:1(9Z)); CL(17:0cycw7c/16:1(9Z)/14:0/17:0cycw7c); CL(17:0cycw7c/16:1(9Z)/16:1(9Z)/14:0); CL(17:0cycw7c/16:1(9Z)/17:0cycw7c/14:0); CL(17:0cycw7c/16:1(9Z)/17:0cycw7c/16:1(9Z)); CL(17:0cycw7c/16:1(9Z)/17:0cycw7c/17:0cycw7c); CL(17:0cycw7c/16:1(9Z)/17:0cycw7c/18:1(9Z)); CL(17:0cycw7c/16:1(9Z)/17:0cycw7c/19:0cycv8c); CL(17:0cycw7c/16:1(9Z)/18:1(9Z)/17:0cycw7c); CL(17:0cycw7c/16:1(9Z)/19:0cycv8c/17:0cycw7c); CL(17:0cycw7c/17:0cycw7c/14:0/15:0cyclo); CL(17:0cycw7c/17:0cycw7c/14:0/16:0); CL(17:0cycw7c/17:0cycw7c/14:0/16:1(9Z)); CL(17:0cycw7c/17:0cycw7c/14:0/17:0cycw7c); CL(17:0cycw7c/17:0cycw7c/14:0/18:1(9Z)); CL(17:0cycw7c/17:0cycw7c/14:0/19:0cycv8c); CL(17:0cycw7c/17:0cycw7c/17:0cycw7c/14:0); CL(17:0cycw7c/17:0cycw7c/17:0cycw7c/17:0cycw7c); CL(17:0cycw7c/18:1(9Z)/14:0/14:0); CL(17:0cycw7c/18:1(9Z)/14:0/17:0cycw7c); CL(17:0cycw7c/18:1(9Z)/14:0/18:1(9Z)); CL(17:0cycw7c/18:1(9Z)/17:0cycw7c/14:0); CL(17:0cycw7c/18:1(9Z)/17:0cycw7c/17:0cycw7c); CL(17:0cycw7c/18:1(9Z)/17:0cycw7c/18:1(9Z)); CL(17:0cycw7c/18:1(9Z)/17:0cycw7c/19:0cycv8c); CL(17:0cycw7c/18:1(9Z)/18:1(9Z)/14:0); CL(17:0cycw7c/18:1(9Z)/19:0cycv8c/17:0cycw7c); CL(17:0cycw7c/19:0cycv8c/14:0/14:0); CL(17:0cycw7c/19:0cycv8c/14:0/17:0cycw7c); CL(17:0cycw7c/19:0cycv8c/14:0/19:0cycv8c); CL(17:0cycw7c/19:0cycv8c/17:0cycw7c/14:0); CL(17:0cycw7c/19:0cycv8c/17:0cycw7c/19:0cycv8c); CL(17:0cycw7c/19:0cycv8c/19:0cycv8c/14:0); CL(18:1(9Z)/14:0/14:0/14:0); CL(18:1(9Z)/14:0/14:0/17:0cycw7c); CL(18:1(9Z)/14:0/14:0/18:1(9Z)); CL(18:1(9Z)/14:0/14:0/19:0cycv8c); CL(18:1(9Z)/14:0/17:0cycw7c/14:0); CL(18:1(9Z)/14:0/17:0cycw7c/17:0cycw7c); CL(18:1(9Z)/14:0/18:1(9Z)/14:0); CL(18:1(9Z)/14:0/19:0cycv8c/14:0); CL(18:1(9Z)/14:0/19:0cycv8c/19:0cycv8c); CL(18:1(9Z)/15:0cyclo/14:0/15:0cyclo); CL(18:1(9Z)/15:0cyclo/14:0/18:1(9Z)); CL(18:1(9Z)/15:0cyclo/15:0cyclo/14:0); CL(18:1(9Z)/15:0cyclo/15:0cyclo/19:0cycv8c); CL(18:1(9Z)/15:0cyclo/16:0/18:1(9Z)); CL(18:1(9Z)/15:0cyclo/16:1(9Z)/18:1(9Z)); CL(18:1(9Z)/15:0cyclo/17:0cycw7c/15:0cyclo); CL(18:1(9Z)/15:0cyclo/17:0cycw7c/17:0cycw7c); CL(18:1(9Z)/15:0cyclo/17:0cycw7c/18:1(9Z)); CL(18:1(9Z)/15:0cyclo/18:1(9Z)/14:0); CL(18:1(9Z)/15:0cyclo/18:1(9Z)/15:0cyclo); CL(18:1(9Z)/15:0cyclo/18:1(9Z)/16:0); CL(18:1(9Z)/15:0cyclo/18:1(9Z)/16:1(9Z)); CL(18:1(9Z)/15:0cyclo/18:1(9Z)/17:0cycw7c); CL(18:1(9Z)/15:0cyclo/18:1(9Z)/18:1(9Z)); CL(18:1(9Z)/15:0cyclo/18:1(9Z)/19:0cycv8c); CL(18:1(9Z)/15:0cyclo/19:0cycv8c/15:0cyclo); CL(18:1(9Z)/15:0cyclo/19:0cycv8c/18:1(9Z)); CL(18:1(9Z)/15:0cyclo/19:0cycv8c/19:0cycv8c); CL(18:1(9Z)/16:0/14:0/14:0); CL(18:1(9Z)/16:0/14:0/16:0); CL(18:1(9Z)/16:0/14:0/18:1(9Z)); CL(18:1(9Z)/16:0/16:0/14:0); CL(18:1(9Z)/16:0/16:0/17:0cycw7c); CL(18:1(9Z)/16:0/16:0/19:0cycv8c); CL(18:1(9Z)/16:0/16:1(9Z)/18:1(9Z)); CL(18:1(9Z)/16:0/17:0cycw7c/16:0); CL(18:1(9Z)/16:0/17:0cycw7c/17:0cycw7c); CL(18:1(9Z)/16:0/17:0cycw7c/18:1(9Z)); CL(18:1(9Z)/16:0/18:1(9Z)/14:0); CL(18:1(9Z)/16:0/18:1(9Z)/16:0); CL(18:1(9Z)/16:0/18:1(9Z)/16:1(9Z)); CL(18:1(9Z)/16:0/18:1(9Z)/17:0cycw7c); CL(18:1(9Z)/16:0/18:1(9Z)/18:1(9Z)); CL(18:1(9Z)/16:0/18:1(9Z)/19:0cycv8c); CL(18:1(9Z)/16:0/19:0cycv8c/16:0); CL(18:1(9Z)/16:0/19:0cycv8c/18:1(9Z)); CL(18:1(9Z)/16:0/19:0cycv8c/19:0cycv8c); CL(18:1(9Z)/16:1(9Z)/14:0/14:0); CL(18:1(9Z)/16:1(9Z)/14:0/16:1(9Z)); CL(18:1(9Z)/16:1(9Z)/14:0/18:1(9Z)); CL(18:1(9Z)/16:1(9Z)/16:1(9Z)/14:0); CL(18:1(9Z)/16:1(9Z)/16:1(9Z)/17:0cycw7c); CL(18:1(9Z)/16:1(9Z)/16:1(9Z)/19:0cycv8c); CL(18:1(9Z)/16:1(9Z)/17:0cycw7c/16:1(9Z)); CL(18:1(9Z)/16:1(9Z)/17:0cycw7c/17:0cycw7c); CL(18:1(9Z)/16:1(9Z)/17:0cycw7c/18:1(9Z)); CL(18:1(9Z)/16:1(9Z)/18:1(9Z)/14:0); CL(18:1(9Z)/16:1(9Z)/18:1(9Z)/16:1(9Z)); CL(18:1(9Z)/16:1(9Z)/18:1(9Z)/17:0cycw7c); CL(18:1(9Z)/16:1(9Z)/18:1(9Z)/18:1(9Z)); CL(18:1(9Z)/16:1(9Z)/18:1(9Z)/19:0cycv8c); CL(18:1(9Z)/16:1(9Z)/19:0cycv8c/16:1(9Z)); CL(18:1(9Z)/16:1(9Z)/19:0cycv8c/18:1(9Z)); CL(18:1(9Z)/16:1(9Z)/19:0cycv8c/19:0cycv8c); CL(18:1(9Z)/17:0cycw7c/14:0/14:0); CL(18:1(9Z)/17:0cycw7c/14:0/17:0cycw7c); CL(18:1(9Z)/17:0cycw7c/14:0/18:1(9Z)); CL(18:1(9Z)/17:0cycw7c/17:0cycw7c/14:0); CL(18:1(9Z)/17:0cycw7c/17:0cycw7c/17:0cycw7c); CL(18:1(9Z)/17:0cycw7c/17:0cycw7c/18:1(9Z)); CL(18:1(9Z)/17:0cycw7c/17:0cycw7c/19:0cycv8c); CL(18:1(9Z)/17:0cycw7c/18:1(9Z)/14:0); CL(18:1(9Z)/17:0cycw7c/18:1(9Z)/17:0cycw7c); CL(18:1(9Z)/17:0cycw7c/19:0cycv8c/17:0cycw7c); CL(18:1(9Z)/18:1(9Z)/14:0/14:0); CL(18:1(9Z)/18:1(9Z)/14:0/15:0cyclo); CL(18:1(9Z)/18:1(9Z)/14:0/16:0); CL(18:1(9Z)/18:1(9Z)/14:0/16:1(9Z)); CL(18:1(9Z)/18:1(9Z)/14:0/17:0cycw7c); CL(18:1(9Z)/18:1(9Z)/14:0/18:1(9Z)); CL(18:1(9Z)/18:1(9Z)/14:0/19:0cycv8c); CL(18:1(9Z)/18:1(9Z)/17:0cycw7c/14:0); CL(18:1(9Z)/18:1(9Z)/17:0cycw7c/15:0cyclo); CL(18:1(9Z)/18:1(9Z)/17:0cycw7c/16:0); CL(18:1(9Z)/18:1(9Z)/17:0cycw7c/16:1(9Z)); CL(18:1(9Z)/18:1(9Z)/17:0cycw7c/17:0cycw7c); CL(18:1(9Z)/18:1(9Z)/17:0cycw7c/18:1(9Z))